BCL2 (B-cell CLL/lymphoma 2)
Signalling relations curated in SPIKE. Organism: Homo sapiens.

Member of: BCL2-fam (family); Class III PI3K (complex)
Upstream: BNIP3 inhibits (-) BCL2 by physical interaction [Ray 2000, PMID 10625696]
Upstream: SPNS1 inhibits (-) BCL2 by physical interaction [Yanagisawa 2003, PMID 12815463]
Upstream: CAPN1 inhibits (-) BCL2 by proteolytic processing [Gil-Parrado 2002, PMID 12000759]
Upstream: CAPN2 inhibits (-) BCL2 by proteolytic processing [Gil-Parrado 2002, PMID 12000759]
Upstream: CASP3 inhibits (-) BCL2 by proteolytic processing. converts it to pro-apoptotic molecule [Cheng 1997, PMID 9395403]
Upstream: E2F4 activates (+) BCL2 by transcription regulation. Generated from Curie catalysis cre1091 and reaction () [Calzone 2008, PMID 18319725]
Upstream: E2F2 activates (+) BCL2 by transcription regulation. Generated from Curie catalysis cre1017 and reaction () [Calzone 2008, PMID 18319725]
Upstream: MAPK8 inhibits (-) the regulation of BECN1 by BCL2 by phosphorylation, acting on BCL2. JNK phosphrylates BCl2 and disrupts its inhibitory binding to Beclin-1. [Wei 2008, PMID 18570871] [Pattingre 2009, PMID 19029119]
Upstream: HRK inhibits (-) BCL2 by physical interaction [Inohara 1997, PMID 9130713]
Upstream: E2F1 activates (+) BCL2 by transcription regulation. Generated from Curie catalysis cre909 and reaction () [Calzone 2008, PMID 18319725]
Upstream: MIR34A inhibits (-) BCL2. Western blot [Bommer 2007, PMID 17656095]
Upstream: MIR15B inhibits (-) BCL2. RT-PCR [Xia 2008, PMID 18449891]
Upstream: E2F1 inhibits (-) BCL2 by transcription regulation. Generated from Curie catalysis cre910 and reaction () [Calzone 2008, PMID 18319725]
Upstream: TP53 inhibits (-) BCL2 by transcription regulation [Wu 2001, PMID 11313951] [Bourgarel-Rey 2009, PMID 19555669] [Miyashita 1994, PMID 8205530]
Upstream: DAPK1 inhibits (-) the regulation of BECN1 by BCL2 by phosphorylation, acting on BCL2 [Zalckvar 2009, PMID 19395874]
Upstream: MIR20A inhibits (-) BCL2. Luciferase activity assay [Beveridge 2009, PMID 19666108]
Upstream: MIR17 inhibits (-) BCL2. Luciferase activity assay [Beveridge 2009, PMID 19666108]
Upstream: FKBP8 activates (+) BCL2 by physical interaction [Shirane 2003, PMID 12510191]
Upstream: MYC inhibits (-) BCL2 by transcription regulation. MYC putative target genes [Zeller 2006, PMID 17093053]
Upstream: NFkB activates (+) BCL2 by transcription regulation [Tamatani 1999, PMID 10085086]
Upstream: CISD2 activates (+) the regulation of BECN1 by BCL2 by physical interaction, acting on BCL2. binds Bcl-2 at ER [Chang 2010, PMID 20010695]
Upstream: CISD2 activates (+) BCL2 by physical interaction. aka NAF-1, Regulates Bcl-2 at ER [Chang 2010, PMID 20010695]
Upstream: BCL2L11 inhibits (-) BCL2 by physical interaction [Hsu 1998, PMID 9731710]
Upstream: BNIP3 inhibits (-) the regulation of BECN1 by BCL2 by physical interaction, acting on BCL2 [Burton 2009, PMID 19136941]
Upstream: BAD inhibits (-) BCL2 by physical interaction [Bae 2001, PMID 11483855] [Huang 1998, PMID 9463381] [Yang 1995, PMID 7834748] [Cheng 2001, PMID 11583631]
Upstream: PAX8 regulates (effect not stated) BCL2 by transcription regulation [Hewitt 1997, PMID 9413150]
Upstream: NR4A1 inhibits (-) BCL2 by physical interaction [Lin 2004, PMID 14980220]
Upstream: MAPK1 activates (+) BCL2 by phosphorylation [Deng 2000, PMID 10677502]
Upstream: MAPK3 activates (+) BCL2 by phosphorylation [Deng 2000, PMID 10677502]
Upstream: MIR15A inhibits (-) BCL2 [Calin 2008, PMID 18362358] [Wan 2011, PMID 21741842] [Cimmino 2005, PMID 16166262] [Crosby 2009, PMID 19141645]
Upstream: MIR16-1 inhibits (-) BCL2 [Koscianska 2007, PMID 17877811] [Wan 2011, PMID 21741842] [Crosby 2009, PMID 19141645]
Upstream: HSP90AA1 activates (+) the regulation of BAX by BCL2 by physical interaction, acting on BCL2 [Lanneau 2008, PMID 18266962]
Upstream: FLI1 activates (+) BCL2 by transcription regulation [Lesault 2002, PMID 11847117]
Upstream: JUNB inhibits (-) BCL2 by transcription regulation [Passegue 2001, PMID 11163237]
Upstream: STAT3 activates (+) BCL2 by transcription regulation [Bromberg 2002, PMID 11994401]
Upstream: EIF4G2 activates (+) BCL2 by translational regulation [Marash 2008, PMID 18450493]
Upstream: BAG1 activates (+) BCL2 by physical interaction [Bardelli A 1996, PMID 8947043]
Upstream: DDIT3 inhibits (-) BCL2 by transcription regulation [Xu 2007, PMID 17652152]
Upstream: BMF inhibits (-) BCL2 by physical interaction [Puthalakath 2001, PMID 11546872]
Upstream: MAPK8 inhibits (-) BCL2 [Malhi 2008, PMID 18471544]
Upstream: FUS inhibits (-) BCL2 [Malhi 2008, PMID 18471544]
Upstream: BBC3 inhibits (-) BCL2 by physical interaction [Chen 2005, PMID 15694340]
Upstream: PMAIP1 inhibits (-) BCL2 by physical interaction [Oda E 2000, PMID 10807576] [Jin 2005, PMID 15725726]
Downstream: BCL2 inhibits (-) CASP3. Generated from PID catalysis pid_i_200475_inhibitor_1 and reaction (pid_i_200475) [Armstrong 1996, PMID 8663439]
Downstream: BCL2 inhibits (-) UVRAG-BECN1-PIK3C3 by physical interaction, acting on BECN1 [Liang 2006, PMID 16799551]
Downstream: BCL2 inhibits (-) BECN1 by physical interaction [Liang 1998, PMID 9765397] [Pattingre 2005, PMID 16179260]
Downstream: BCL2 inhibits (-) BECN1-PIK3C3 by physical interaction, acting on BECN1 [Pattingre 2005, PMID 16179260]
Downstream: BCL2 inhibits (-) BAK1 by physical interaction [Huang 1998, PMID 9463381]
Downstream: BCL2 inhibits (-) BAX [Huang 1998, PMID 9463381] [Diaz 1997, PMID 9111042] [Oltvai 1993, PMID 8358790]
Downstream: BCL2 inhibits (-) TP53. Extracted automatically from Kegg XML filespath:hsa04210
Downstream: BCL2 inhibits (-) TP53AIP1 by physical interaction [Matsuda 2002, PMID 12019168]
Downstream: BCL2 inhibits (-) the BAK1-MFN2 interaction by physical interaction, acting on BAK1 [Waxman 2009, PMID 19168699]
Downstream: BCL2 activates (+) the BAK1-MFN1 interaction by indirect, acting on BAK1 [Waxman 2009, PMID 19168699]
Downstream: BCL2 inhibits (-) XRCC6 by physical interaction [Green 2008, PMID 18313378]
Downstream: BCL2 regulates (effect not stated) PRNP. Extracted automatically from Kegg XML filespath:hsa05060
Interacts with: VRK2 (Y2H) [PMID 17145710]; BIK (Y2H) [PMID 17145710]; BID (Y2H) [PMID 17145710]; BNIP2 (Y2H) [PMID 17145710]; BNIP3L (Y2H) [PMID 17145710]; BNIP3 (Y2H) [PMID 17145710]; PIN1 (IP) [PMID 16713569, 17828269]; PPP3R1 [PMID 15757646]; PPP3CA [PMID 9109491]; PPP1CC (Y2H) [PMID 17145710]; PPP1CB (Y2H) [PMID 17145710]; PPP1CA (Y2H) [PMID 17145710]; PPP2CA (IP) [PMID 15225643]; MAPK1 (IP) [PMID 15225643]; MAPK8 [PMID 15733859]; PRNP (IP) [PMID 16713569]; BAD (Y2H) [PMID 17145710]; BECN1 (IP) [PMID 16713569, 17446862]; HSPA1A (IP) [PMID 16713569]; NR4A1 (IP) [PMID 14980220, 16713569]; FKBP8 [PMID 15733859]; BCAP31 (Y2H) [PMID 17145710]; BCL2L11 (Y2H) [PMID 14517273, 17074758, 17145710]; ITM2B [PMID 12082633]; NMT2 (IP) [PMID 16530191]
Interacts with: BMF (Y2H) [PMID 11546872]; BBC3 (Y2H) [PMID 17145710]; MOAP1 (IP) [PMID 16713569]; BAK1 (Y2H) [PMID 17145710]; TP53BP2 (IP) [PMID 16713569]; CYCS (IP) [PMID 16713569]; BAX (Y2H) [PMID 10677502, 17145710]